cetalkonium chloride
Rattus norvegicus, Comparative Toxicogenomics Database, MeSH C012817

Effects on cell and tissue processes:
- cetalkonium chloride promotes the reaction [Hydrogen Peroxide results in increased cell death], in Thymus Gland, Thymocytes (PMID 28257953)
- cetalkonium chloride results in increased cell death, in Thymus Gland, Thymocytes (PMID 28257953)
- zinc chloride promotes the reaction [cetalkonium chloride results in increased cell death], in Thymus Gland, Thymocytes (PMID 28257953)
- cetalkonium chloride results in decreased cell population proliferation, in Thymus Gland, Thymocytes (PMID 28257953)
- zinc chloride promotes the reaction [cetalkonium chloride results in decreased cell population proliferation], in Thymus Gland, Thymocytes (PMID 28257953)
- [cetalkonium chloride co-treated with zinc chloride] results in increased glutathione biosynthetic process, in Thymus Gland, Thymocytes (PMID 28257953)
- cetalkonium chloride results in increased glutathione biosynthetic process, in Thymus Gland, Thymocytes (PMID 28257953)
